Pathway figure: Genetic and Computational Identification of a Conserved Bacterial Metabolic Module
Paper: Genetic and Computational Identification of a Conserved Bacterial Metabolic Module. Cara C. Boutte, et al. PLoS Genet. 2008 Dec;4(12):e1000310. PMC2597717, F5

Caption: A probabilistic network of protein associations constructed from coexpression, coinheritance, colocation, and coevolution data from C. crescentus predicts that genes at two disjoint chromosomal loci (CC0859–CC0861 and CC1296–CC1302) are functionally associated (i.e. these genes are predicted to be part of the same KEGG pathway or GO process ). Genes are shown as nodes and associations as edges, with edge widths denoting the strength of association (confidence interval for narrow lines is 30–60%; confidence for thick lines is >60%).
